Signaling by TAFA
Organism: Homo sapiens
Source: CellPhoneDB v5

Ligand -> receptor pairs (+ joins subunits):
1. TAFA5 -> S1PR2 (ligand-receptor)
2. TAFA5 -> FPR2 (ligand-receptor)
3. TAFA1 -> GPR1 (ligand-receptor)
4. TAFA4 -> FPR1 (ligand-receptor)

Ligand-side genes: TAFA1 (Chemokine-like protein TAFA-1); TAFA4 (Chemokine-like protein TAFA-4); TAFA5 (Chemokine-like protein TAFA-5)
Receptor genes: FPR1 (N-formyl peptide receptor 1); FPR2 (N-formyl peptide receptor 2); GPR1; S1PR2 (Sphingosine 1-phosphate receptor 2)